trans-methoxy-1-trehalose-monomyclolate (cpd16990) in ModelSEED biochemistry

formula C99H192O14, charge 0, mass 1604.0

Formed in:
- H2O + trans-methoxy-1-trehalose-monomyclolate-phosphate <=> Phosphate + H+ + trans-methoxy-1-trehalose-monomyclolate (rxn13551)
Consumed in:
- alpha1-trehalose-monomyclolate + trans-methoxy-1-trehalose-monomyclolate <=> TRHL + trehalose-dimycolate--alpha-mycolate--methoxymycolate-tdm2 (rxn13534)